EC 5.5.1.6: chalcone isomerase (BRENDA) (part 4 of 4)
Reaction: a chalcone = a flavanone

Purification:
- ammonium sulfate precipitation, DEAE-Sephacel column chromatography, phenyl Sepharose column chromatography, Mono Q column chromatography, Superdex 200 gel filtration, and phenyl Superose gel filtration; Eubacterium ramulus [Braune 2016]
- ammonium sulfate precipitation, DEAE-Sepharose column chromatography, butyl-Sepharose column chromatography, and Superdex 200 gel filtration; Eubacterium ramulus [Thomsen 2015]
- Ni-NTA affinity resin column chromatography; Arabidopsis thaliana [Jiang 2015]
- Ni-NTA agarose column chromatography; Oryza sativa Japonica Group [Park 2021]
- Ni-NTA column chromatography and Superdex 200 gel filtration; Deschampsia antarctica [Park 2018]
- partial, 3 isoenzymes; Glycyrrhiza echinata [Kimura 2001]
- recombinant; Glycine max [Ralston 2005]
- recombinant enzyme; Pueraria montana var. lobata, Arabidopsis thaliana [Terai 1996, Cain 1997]
- recombinant His-tagged CHI from Escherichia coli strain BL21 (DE3); Ginkgo biloba [Cheng 2011]

Application:
- agriculture (transgenic tobacco overexpressing Saussurea medusa enzyme SmCHI produces up to fivefold more total flavonoids than wild-type, mainly due to accumulation of rutin. Transgenic tobacco treated with antisense SmCHI accumulates smaller amounts of flavonoids); Saussurea medusa [Li 2006b]
- analysis (improvements in assay procedure); Petunia x hybrida [Mol 1985]
- synthesis (coexpression of enzyme with a 4-coumarate:CoA ligase and chalcone synthase in Escherichia coli for synthesis of unnatural flavonoids and stilbenes. A variety of unnatural carboxylic acids such as fluorocinnamic acid, furyl acrylic acid, thienyl acylic acid, naphthyl acrylic acid are used as substrates to give the corresponding unnatural flavanones); Pueraria montana var. lobata [Katsuyama 2007]
- synthesis (combinatorial expression of 4-coumaroyl:Co A ligase, chalcone synthase, chalcone isomerase, and flavanone 3beta-hydrolase in Saccharomyces cerevisiae for production of unnatural flavanones when fed with aromatic acrylic acids); Scutellaria baicalensis [Chemler 2007]
- synthesis (transgenic tobacco overexpressing Saussurea medusa enzyme SmCHI produces up to fivefold more total flavonoids than wild-type, mainly due to accumulation of rutin. Transgenic tobacco treated with antisense SmCHI accumulates smaller amounts of flavonoids); Saussurea medusa [Li 2006b]

Names used:
- Chalcone isomerase; Rhododendron x pulchrum, Eubacterium ramulus, Pongamia pinnata [Nakatsuka 2008, Gall 2014, Wang 2013]
- chalcone isomerase-like protein; Arabidopsis thaliana, Ipomoea nil, Humulus lupulus [Jiang 2015, Morita 2014, Ban 2018]
- CHI; Haemophilus influenzae, Saccharomyces cerevisiae, Neurospora crassa, Pseudomonas fluorescens, Pseudomonas putida, Schizosaccharomyces pombe, Pseudomonas syringae, Vibrio parahaemolyticus, Vibrio cholerae serotype O1, Shewanella oneidensis, Pasteurella multocida, Cupriavidus metallidurans, Brassica oleracea var. alboglabra, Perilla frutescens, Astragalus mongholicus, Oncidium hybrid cultivar, Rhododendron x pulchrum, Medicago sativa, Glycyrrhiza uralensis, Morella rubra, Scutellaria baicalensis, Lupinus luteus, Ginkgo biloba, Citrus unshiu, Eubacterium ramulus, Mirabilis himalaica, Petunia x hybrida, Solanum lycopersicum, Arabidopsis thaliana, Marchantia paleacea, Selaginella moellendorffii, Physcomitrella appendiculatum [Gensheimer 2004, Chen 2008, Yamazaki 2008, Pan 2008, Chiou 2008, Nakatsuka 2008, Park 2009, Zhang 2009, Niu 2010, Park 2011, Morkunas 2011, Cheng 2011, Wang 2010, Gall 2014, Thomsen 2015, Lan 2016, Keykha 2016, Chen 2015, Braune 2016, Jiang 2015, Cheng 2018]
- Chi-1; Trigonella foenum-graecum [Qin 2011]
- Chi1; Paeonia suffruticosa, Deschampsia antarctica [Zhou 2014, Park 2018]
- Chi1 (isoform); Glycine max [Dastmalchi 2015]
- CHI1A; Glycine max [Ralston 2005]
- CHI1A (isoform); Glycine max [Wang 2015, Dastmalchi 2015]
- CHI1B1 (isoform); Glycine max [Dastmalchi 2015]
- CHI1B2; Glycine max [Ralston 2005]
- CHI1B2 (isoform); Glycine max [Dastmalchi 2015]
- CHI2; Glycine max [Ralston 2005]
- CHI2 (isoform); Glycine max [Wang 2015, Dastmalchi 2015]
- CHI2B1 (isoform); Glycine max [Wang 2015]
- CHI2B2 (isoform); Glycine max [Wang 2015]
- Chi3; Oryza sativa Japonica Group [Park 2021]
- Chi3 (isoform); Glycine max [Dastmalchi 2015]
- CHI3A (isoform); Glycine max [Wang 2015]
- CHI3A1 (isoform); Glycine max [Dastmalchi 2015]
- CHI3A2 (isoform); Glycine max [Dastmalchi 2015]
- CHI3B (isoform); Glycine max [Wang 2015]
- CHI3B1 (isoform); Glycine max [Dastmalchi 2015]
- CHI3C1 (isoform); Glycine max [Dastmalchi 2015]
- CHI3C2 (isoform); Glycine max [Dastmalchi 2015]
- CHI4 (isoform); Glycine max [Dastmalchi 2015]
- CHI4A (isoform); Glycine max [Dastmalchi 2015]
- CHI4B (isoform); Glycine max [Dastmalchi 2015]
- CHIL; Arabidopsis thaliana [Jiang 2015]
- CHIL1 (isoform); Humulus lupulus [Ban 2018]
- CHIL2 (isoform); Humulus lupulus [Ban 2018]
- EFP (gene name, enhancer of flavonoid production); Ipomoea nil [Morita 2014]
- MpCHI; Pongamia pinnata [Wang 2013]
- SlCHI1; Solanum lycopersicum [Kang 2014]
- taxifolin-isomerizing enzyme; Eubacterium ramulus [Braune 2016]
- TT5 (locus name); Arabidopsis thaliana [Jiang 2015]
- type IV CHI protein; Ipomoea nil [Morita 2014]

References:
[Mol 1985] Mol, J.N.M.; Robbins, M.P.; Dixon, R.A.; Veltkamp, E. Spontaneous and enzymatic rearrangement of naringenin chalcone to flavanone (1985), Phytochemistry, 24, 2267-2269.
[Terai 1996] Terai, Y.; Fujii, I.; Byun, S.H.; Nakajima, O.; Hakamatsuka, T.; Ebizuka, Y.; Sankawa, U. Cloning of chalcone-flavanone isomerase cDNA from Pueraria lobata and its overexpression in Escherichia coli (1996), Protein Expr. Purif., 8, 183-190.
[Cain 1997] Cain, C.C.; Saslowsky, D.E.; Walker, R.A.; Shirley, B.W. Expression of chalcone synthase and chalcone isomerase proteins in Arabidopsis seedlings (1997), Plant Mol. Biol., 35, 377-381.
[Kimura 2001] Kimura, Y.; Aoki, T.; Ayabe, S. Chalcone isomerase isozymes with different substrate specificities towards 6'-hydroxy- and 6'-deoxychalcones in cultured cells of Glycyrrhiza echinata, a leguminous plant producing 5-deoxyflavonoids (2001), Plant Cell Physiol., 42, 1169-1173.
[Gensheimer 2004] Gensheimer, M.; Mushegian, A. Chalcone isomerase family and fold: no longer unique to plants (2004), Protein Sci., 13, 540-544.
[Ralston 2005] Ralston, L.; Subramanian, S.; Matsuno, M.; Yu, O. Partial reconstruction of flavonoid and isoflavonoid biosynthesis in yeast using soybean type I and type II chalcone isomerases (2005), Plant Physiol., 137, 1375-1388.
[Chemler 2007] Chemler, J.A.; Yan, Y.; Leonard, E.; Koffas, M.A. Combinatorial mutasynthesis of flavonoid analogues from acrylic acids in microorganisms (2007), Org. Lett., 9, 1855-1858.
[Katsuyama 2007] Katsuyama, Y.; Funa, N.; Miyahisa, I.; Horinouchi, S. Synthesis of unnatural flavonoids and stilbenes by exploiting the plant biosynthetic pathway in Escherichia coli (2007), Chem. Biol., 14, 613-621.
[Li 2006b] Li, F.; Jin, Z.; Qu, W.; Zhao, D.; Ma, F. Cloning of a cDNA encoding the Saussurea medusa chalcone isomerase and its expression in transgenic tobacco (2006), Plant Physiol. Biochem., 44, 455-461.
[Chen 2008] Chen, R.; Liu, H.; Huang, Q.; Sun, G.; Huang, D. Changes of chlorophyll and anthocyanin content and related enzyme activities of flower stalk in Chinese kale under different light intensities (2008), Acta Hortic., 769, 103-111.
[Yamazaki 2008] Yamazaki, M.; Shibata, M.; Nishiyama, Y.; Springob, K.; Kitayama, M.; Shimada, N.; Aoki, T.; Ayabe, S.; Saito, K. Differential gene expression profiles of red and green forms of Perilla frutescens leading to comprehensive identification of anthocyanin biosynthetic genes (2008), FEBS J., 275, 3494-3502.
[Pan 2008] Pan, H.; Wang, Y.; Zhang, Y.; Zhou, T.; Fang, C.; Nan, P.; Wang, X.; Li, X.; Wei, Y.; Chen, J. Phenylalanine ammonia lyase functions as a switch directly controlling the accumulation of calycosin and calycosin-7-O-beta-D-glucoside in Astragalus membranaceus var. mongholicus plants (2008), J. Exp. Bot., 59, 3027-3037.
[Chiou 2008] Chiou, C.; Yeh, K. Differential expression of MYB gene (OgMYB1) determines color patterning in floral tissue of Oncidium Gower Ramsey (2008), Plant Mol. Biol., 66, 379-388.
[Nakatsuka 2008] Nakatsuka, A.; Mizuta, D.; Kii, Y.; Miyajima, I.; Kobayashi, N. Isolation and expression analysis of flavonoid biosynthesis genes in evergreen azalea (2008), Sci. Hortic., 118, 314-320.
[Park 2009] Park, S.R.; Yoon, J.A.; Paik, J.H.; Park, J.W.; Jung, W.S.; Ban, Y.H.; Kim, E.J.; Yoo, Y.J.; Han, A.R.; Yoon, Y.J. Engineering of plant-specific phenylpropanoids biosynthesis in Streptomyces venezuelae (2009), J. Biotechnol., 141, 181-188.
[Zhang 2009] Zhang, H.C.; Liu, J.M.; Lu, H.Y.; Gao, S.L. Enhanced flavonoid production in hairy root cultures of Glycyrrhiza uralensis Fisch by combining the over-expression of chalcone isomerase gene with the elicitation treatment (2009), Plant Cell Rep., 28, 1205-1213.
[Niu 2010] Niu, S.S.; Xu, C.J.; Zhang, W.S.; Zhang, B.; Li, X.; Lin-Wang, K.; Ferguson, I.B.; Allan, A.C.; Chen, K.S. Coordinated regulation of anthocyanin biosynthesis in Chinese bayberry (Myrica rubra) fruit by a R2R3 MYB transcription factor (2010), Planta, 231, 887-899.
[Park 2011] Park, N.I.; Xu, H.; Li, X.; Kim, S.J.; Park, S.U. Enhancement of flavone levels through overexpression of chalcone isomerase in hairy root cultures of Scutellaria baicalensis (2011), Funct. Integr. Genomics, 11, 491-496.
[Morkunas 2011] Morkunas, I.; Narozna, D.; Nowak, W.; Samardakiewicz, S.; Remlein-Starosta, D. Cross-talk interactions of sucrose and Fusarium oxysporum in the phenylpropanoid pathway and the accumulation and localization of flavonoids in embryo axes of yellow lupine (2011), J. Plant Physiol., 168, 424-433.
[Cheng 2011] Cheng, H.; Li, L.; Cheng, S.; Cao, F.; Wang, Y.; Yuan, H. Molecular cloning and function assay of a chalcone isomerase gene (GbCHI) from Ginkgo biloba (2011), Plant Cell Rep., 30, 49-62.
[Qin 2011] Qin, J.C.; Zhu, L.; Gao, M.J.; Wu, X.; Pan, H.Y.; Zhang, Y.S.; Li, X. Cloning and functional characterization of a chalcone isomerase from Trigonella foenum-graecum L (2011), Planta Med., 77, 765-770.
[Wang 2010] Wang, Y.; Li, J.; Xia, R. Expression of chalcone synthase and chalcone isomerase genes and accumulation of corresponding flavonoids during fruit maturation of Guoqing No. 4 satsuma mandarin (Citrus unshiu Marcow) (2010), Sci. Hortic., 125, 110-116.
[Gall 2014] Gall, M.; Thomsen, M.; Peters, C.; Pavlidis, I.V.; Jonczyk, P.; Gruenert, P.P.; Beutel, S.; Scheper, T.; Gross, E.; Backes, M.; Geissler, T.; Ley, J.P.; Hilmer, J.M.; Krammer, G.; Palm, G.J.; Hinrichs, W.; Bornscheuer, U.T. Enzymatic conversion of flavonoids using bacterial chalcone isomerase and enoate reductase (2014), Angew. Chem. Int. Ed. Engl., 53, 1439-1442.
[Wang 2013] Wang, H.; Hu, T.; Huang, J.; Lu, X.; Huang, B.; Zheng, Y. The expression of Millettia pinnata chalcone isomerase in Saccharomyces cerevisiae salt-sensitive mutants enhances salt-tolerance (2013), Int. J. Mol. Sci., 14, 8775-8786.
[Kang 2014] Kang, J.H.; McRoberts, J.; Shi, F.; Moreno, J.E.; Jones, A.D.; Howe, G.A. The flavonoid biosynthetic enzyme chalcone isomerase modulates terpenoid production in glandular trichomes of tomato (2014), Plant Physiol., 164, 1161-1174.
[Thomsen 2015] Thomsen, M.; Tuukkanen, A.; Dickerhoff, J.; Palm, G.J.; Kratzat, H.; Svergun, D.I.; Weisz, K.; Bornscheuer, U.T.; Hinrichs, W. Structure and catalytic mechanism of the evolutionarily unique bacterial chalcone isomerase (2015), Acta Crystallogr. Sect. D, 71, 907-917 .
[Lan 2016] Lan, X.; Quan, H.; Xia, X.; Yin, W.; Zheng, W. Molecular cloning and transgenic characterization of the genes encoding chalcone synthase and chalcone isomerase from the Tibetan herbal plant Mirabilis himalaica (2016), Biotechnol. Appl. Biochem., 63, 419-426 .
[Keykha 2016] Keykha, F.; Bagheri, A.; Moshtaghi, N.; Bahrami, A.R.; Sharifi, A. RNAi-induced silencing in floral tissues of Petunia hybrida by agroinfiltration a rapid assay for chalcone isomerase gene function analysis (2016), Cell. Mol. Biol., 62, 26-31 .
[Chen 2015] Chen, M.; Zhu, W.J.; You, X.; Liu, Y.D.; Kaleri, G.M.; Yang, Q. Isolation and characterization of a chalcone isomerase gene promoter from potato cultivars (2015), Genet. Mol. Res., 14, 18872-18885 .
[Wang 2015] Wang, R.K.; Zhan, S.F.; Zhao, T.J.; Zhou, X.L.; Wang, C.E. Positive selection sites in tertiary structure of Leguminosae chalcone isomerase 1 (2015), Genet. Mol. Res., 14, 1957-1967 .
[Braune 2016] Braune, A.; Engst, W.; Elsinghorst, P.W.; Furtmann, N.; Bajorath, J.; Guetschow, M.; Blaut, M. Chalcone isomerase from Eubacterium ramulus catalyzes the ring contraction of flavanonols (2016), J. Bacteriol., 198, 2965-2974 .
[Jiang 2015] Jiang, W.; Yin, Q.; Wu, R.; Zheng, G.; Liu, J.; Dixon, R.A.; Pang, Y. Role of a chalcone isomerase-like protein in flavonoid biosynthesis in Arabidopsis thaliana (2015), J. Exp. Bot., 66, 7165-7179 .
[Cheng 2018] Cheng, A.X.; Zhang, X.; Han, X.J.; Zhang, Y.Y.; Gao, S.; Liu, C.J.; Lou, H.X. Identification of chalcone isomerase in the basal land plants reveals an ancient evolution of enzymatic cyclization activity for synthesis of flavonoids (2018), New Phytol., 217, 909-924 .
[Zhou 2014] Zhou, L.; Wang, Y.; Ren, L.; Shi, Q.; Zheng, B.; Miao, K.; Guo, X. Overexpression of Ps-CHI1, a homologue of the chalcone isomerase gene from tree peony (Paeonia suffruticosa), reduces the intensity of flower pigmentation in transgenic tobacco (2014), Plant Cell, 116, 285-295 .
[Morita 2014] Morita, Y.; Takagi, K.; Fukuchi-Mizutani, M.; Ishiguro, K.; Tanaka, Y.; Nitasaka, E.; Nakayama, M.; Saito, N.; Kagami, T.; Hoshino, A.; Iida, S. A chalcone isomerase-like protein enhances flavonoid production and flower pigmentation (2014), Plant J., 78, 294-304 .
[Dastmalchi 2015] Dastmalchi, M.; Dhaubhadel, S. Soybean chalcone isomerase evolution of the fold, and the differential expression and localization of the gene family (2015), Planta, 241, 507-523 .
[Park 2018] Park, S.H.; Lee, C.W.; Cho, S.M.; Lee, H.; Park, H.; Lee, J.; Lee, J.H. Crystal structure and enzymatic properties of chalcone isomerase from the Antarctic vascular plant Deschampsia antarctica Desv (2018), PLoS ONE, 13, e0192415 .
[Ban 2018] Ban, Z.; Qin, H.; Mitchell, A.J.; Liu, B.; Zhang, F.; Weng, J.K.; Dixon, R.A.; Wang, G. Noncatalytic chalcone isomerase-fold proteins in Humulus lupulus are auxiliary components in prenylated flavonoid biosynthesis (2018), Proc. Natl. Acad. Sci. USA, 115, E5223-E5232 .
[Park 2021] Park, S.I.; Park, H.L.; Bhoo, S.H.; Lee, S.W.; Cho, M.H. Biochemical and molecular characterization of the rice chalcone isomerase family (2021), Plants (Basel), 10, 2064.